Relations between molecules in a Homo sapiens pathway from Biofactoid.
These relations were computed from reaction records, so a cited paper may support only one of the underlying steps.

PRRT2 controls phosphorylation of ARHGEF1.
HSPG2 controls production of 1D-myo-inositol 1,4,5-trisphosphate.

Genes (3): ARHGEF1, HSPG2, PRRT2
Small molecules (1): 1D-myo-inositol 1,4,5-trisphosphate

Pathway: Histamine-induced biphasic activation of RhoA allows for persistent RhoA signaling.